Lysine biosynthesis in Saccharomyces cerevisiae S288C
Subsystem of Smallbone2013 - Yeast metabolic model with linlog rate law (BioModels BIOMD0000000471), a genome-scale metabolic model of Saccharomyces cerevisiae S288C. It holds 9 reactions.
The model assigns no subsystems; reactions are grouped by the KEGG pathway of their KEGG reaction, so a group may be only a fragment of its pathway.

1. 2-aminoadipate transaminase (r_0018)
   2-oxoadipic acid + L-glutamate ⇌ 2-oxoglutarate + L-2-aminoadipate  (cell)

2. homocitrate synthase (r_0543)
   2-oxoglutarate + acetyl-CoA ⇌ coenzyme A + homocitrate  (cell)

3. 2-methylcitrate dehydratase (r_0027)
   homocitrate ⇌ but-1-ene-1,2,4-tricarboxylic acid  (cell)

4. homoacontinate hydratase (r_0542)
   but-1-ene-1,2,4-tricarboxylic acid ⇌ homoisocitrate  (cell)

5. saccharopine dehydrogenase (NAD, L-lysine forming) (r_0988)
   L-saccharopine + NAD ⇌ 2-oxoglutarate + L-lysine + NADH  (cell)

6. aspartate kinase (r_0215)
   ATP + L-aspartate ⇌ 4-phospho-L-aspartate + ADP  (cell)

7. aspartate-semialdehyde dehydrogenase (r_0219)
   4-phospho-L-aspartate + NADPH ⇌ L-aspartate 4-semialdehyde + NADP(+) + phosphate  (cell)

8. homoserine dehydrogenase (NADP) (r_0547)
   L-aspartate 4-semialdehyde + NADPH ⇌ L-homoserine + NADP(+)  (cell)

9. saccharopine dehydrogenase (NADP, L-glutamate forming) (r_0989)
   L-allysine + L-glutamate + NADPH ⇌ L-saccharopine + NADP(+)  (cell)